MNXR181959: aldehyde dehydrogenase [NAD(P)+]

Reaction: (S)-lactate + NADPH = methylglyoxal + NADP(+) + H2O
Not balanced or not checked.
Compounds:
- (S)-lactate (MNXM1371363; chebi:16651), C3H5O3, charge -1, SMILES C[C@H](O)C(=O)[O-]
- NADPH (MNXM738702; chebi:57783), C21H26N7O17P3, charge -4, SMILES NC(=O)C1=CN([C@@H]2O[C@H](COP(=O)([O-])OP(=O)([O-])OC[C@H]3O[C@@H](N4C=NC5=C4N=CN=C5N)[C@H](OP(=O)([O-])[O-])[C@@H]3O)[C@@H](O)[C@H]2O)C=CC1
- methylglyoxal (MNXM310; chebi:17158), C3H4O2, charge 0, SMILES CC(=O)C=O
- NADP(+) (MNXM5; chebi:58349), C21H25N7O17P3, charge -3, SMILES NC(=O)C1=CC=C[N+]([C@@H]2O[C@H](COP(=O)([O-])OP(=O)([O-])OC[C@H]3O[C@@H](N4C=NC5=C4N=CN=C5N)[C@H](OP(=O)([O-])[O-])[C@@H]3O)[C@@H](O)[C@H]2O)=C1
- H2O (WATER; mnx:WATER), H2O, charge 0, SMILES [H]O[H]
EC numbers: 1.2.1.5 (aldehyde dehydrogenase [NAD(P)(+)])

The same reaction in each source database:
- ModelSEED rxn36651 (aldehyde dehydrogenase [NAD(P)+]; ALDEHYDE-DEHYDROGENASE-NADORNOP+-RXN.c.metaexp.L-LACTATE_METHYL-GLYOXAL_NADP_NADPH; ALDH; aldehyde:NAD(P)+ oxidoreductase): H2O + NADP + 2-Oxopropanal = NADPH + L-Lactate
